# 2-[(9S)-7-(4-Chlorophenyl)-4,5,13-trimethyl-3-thia-1,8,11,12-tetrazatricyclo[8.3.0.02,6]trideca-2(6),4,7,10,12-pentaen-9-yl]-N-[8-[[2-[2-(2,6-dioxopiperidin-3-yl)-1,3-dioxoisoindol-4-yl]oxyacetyl]amino]octyl]acetamide
Type: chemical
Organism: Homo sapiens
Identifier: CID:121427831

Targets:
2-[(9S)-7-(4-Chlorophenyl)-4,5,13-trimethyl-3-thia-1,8,11,12-tetrazatricyclo[8.3.0.02,6]trideca-2(6),4,7,10,12-pentaen-9-yl]-N-[8-[[2-[2-(2,6-dioxopiperidin-3-yl)-1,3-dioxoisoindol-4-yl]oxyacetyl]amino]octyl]acetamide (chemical) down-regulates the quantity of BRD2 by chemical inhibition. PMID 29764999
2-[(9S)-7-(4-Chlorophenyl)-4,5,13-trimethyl-3-thia-1,8,11,12-tetrazatricyclo[8.3.0.02,6]trideca-2(6),4,7,10,12-pentaen-9-yl]-N-[8-[[2-[2-(2,6-dioxopiperidin-3-yl)-1,3-dioxoisoindol-4-yl]oxyacetyl]amino]octyl]acetamide (chemical) down-regulates the quantity of BRD3 by chemical inhibition. PMID 29764999
2-[(9S)-7-(4-Chlorophenyl)-4,5,13-trimethyl-3-thia-1,8,11,12-tetrazatricyclo[8.3.0.02,6]trideca-2(6),4,7,10,12-pentaen-9-yl]-N-[8-[[2-[2-(2,6-dioxopiperidin-3-yl)-1,3-dioxoisoindol-4-yl]oxyacetyl]amino]octyl]acetamide (chemical) down-regulates the quantity of BRD4 by chemical inhibition. PMID 29764999